Ccnd1: innate immunity interactions
Curated in InnateDB. Organism: Mus musculus.

- Ctnnb1 physically interacts with Ccnd1 (physical interaction; Ccnd1 dna). chromatin immunoprecipitation assays, fibroblast, embryonic fibroblast cell line, PMID 15967802
- Ehmt1 interacts with Ccnd1 (physical association; Ccnd1 dna). chromatin immunoprecipitation assay, fibroblast, embryonic fibroblast cell line, PMID 21131967
- Irs1 physically interacts with Ccnd1 (physical interaction; Ccnd1 dna). chromatin immunoprecipitation assays, fibroblast, embryonic fibroblast cell line, PMID 15967802
- Rela interacts with Ccnd1 (physical association; Ccnd1 dna). unspecified method, PMID 15755876; chromatin immunoprecipitation assay, fibroblast, embryonic fibroblast cell line, PMID 21131967
- Rela physically interacts with Ccnd1 (physical interaction; Ccnd1 dna). chromatin immunoprecipitation assays, T cell, thymocyte, PMID 16498412
- Ubtf physically interacts with Ccnd1 (physical interaction; Ccnd1 dna). chromatin immunoprecipitation assays, fibroblast, embryonic fibroblast cell line, PMID 15967802